CUL7+RBX1+SKP1
Organism: Homo sapiens
Identifier: complex of P62877_P63208_Q14999

Regulation collected from pathway and interaction resources:
- FBXW8 (F-box/WD repeat-containing protein 8) activates CUL7+RBX1+SKP1 [SIGNOR; PMID 17205132, 23142081]
- FBXO31 (F-box only protein 31) activates CUL7+RBX1+SKP1 [SIGNOR; PMID 29343641]
- FBXW11 (F-box/WD repeat-containing protein 11) activates CUL7+RBX1+SKP1 [SIGNOR; PMID 31092637]

Intercellular roles and location: intracellular